2,3-bis-(palmitoyloxy)-2-propyl-N-palmitoyl-cysteinylserine
Rattus norvegicus, Comparative Toxicogenomics Database, MeSH C047210

2,3-bis-(palmitoyloxy)-2-propyl-N-palmitoyl-cysteinylserine results in increased secretion of protein:
- Ccl20, Tnf (PMID 15618187)
